Relations of Homo sapiens MIR937 in Comparative Toxicogenomics Database, through Pathway Commons

MIR937 is affected by Carbon [PMID 26068961]; arsenite(3-) [PMID 22728250]; chromium(6+) [PMID 35101437].